Organism: Bacillus cereus (strain ATCC 14579 / DSM 31 / CCUG 7414 / JCM 2152 / NBRC 15305 / NCIMB 9373 / NCTC 2599 / NRRL B-3711)

Member: Glycerol-3-phosphate dehydrogenase [NAD(P)+], gene gpsA (BC_1505), UniProt Q81FR4, EC 1.1.1.94
  dihydroxyacetone phosphate + NADH + H(+) => sn-glycerol 3-phosphate + NAD(+) [RHEA:11092]
  dihydroxyacetone phosphate + NADPH + H(+) => sn-glycerol 3-phosphate + NADP(+) [RHEA:11096]
  Location: Cytoplasm
  Function: Catalyzes the reduction of the glycolytic intermediate dihydroxyacetone phosphate (DHAP) to sn-glycerol 3-phosphate (G3P), the key precursor for phospholipid synthesis.
  Evidence for the pathway: by sequence model
Member: Heptaprenylglyceryl phosphate synthase, gene pcrB (BC_0339), UniProt Q81IP4, EC 2.5.1.n9
  sn-glycerol 1-phosphate + all-trans-heptaprenyl diphosphate = 3-heptaprenyl-sn-glycero-1-phosphate + diphosphate [RHEA:33495]
  Cofactors: Mg(2+)
  Evidence for the pathway: by sequence model

Pathway: glycerophospholipid metabolism (membrane lipid metabolism) in Bacillus cereus (strain ATCC 14579 / DSM 31 / CCUG 7414 / JCM 2152 / NBRC 15305 / NCIMB 9373 / NCTC 2599 / NRRL B-3711).
